Enzyme: dibenzothiophene sulfone monooxygenase
EC 1.14.14.22
Class: Oxidoreductases > Acting on paired donors, with incorporation or reduction of molecular oxygen > With reduced flavin or flavoprotein as one donor, and incorporation of one atom of oxygen into the other donor
Systematic name: dibenzothiophene-5,5-dioxide,FMNH2:oxygen oxidoreductase
Also called: dszA (gene name)

Reaction:
* dibenzothiophene-5,5-dioxide + FMNH2 + NADH + O2 = 2'-hydroxybiphenyl-2-sulfinate + H2O + FMN + NAD+ + H+ (overall reaction)
* (1a) FMNH2 + O2 = FMN-N5-peroxide
* (1b) dibenzothiophene-5,5-dioxide + FMN-N5-peroxide = 2'-hydroxybiphenyl-2-sulfinate + FMN-N5-oxide
* (1c) FMN-N5-oxide + NADH = FMN + H2O + NAD+ + H+ (spontaneous)

Reactions in KEGG:
* Dibenzothiophene-5,5-dioxide + Reduced FMN + Oxygen + NADH <=> 2'-Hydroxybiphenyl-2-sulfinate + FMN + H2O + NAD+ + H+ (R11164)
* Reduced FMN + Oxygen <=> FMN-N5-peroxide (R12756)
* Dibenzothiophene-5,5-dioxide + FMN-N5-peroxide <=> 2'-Hydroxybiphenyl-2-sulfinate + FMN-N5-oxide (R12538)
* FMN-N5-oxide + NADH <=> FMN + H2O + NAD+ + H+ (R12539)

Substrates:
* dibenzothiophene-5,5-dioxide; FMNH2; NADH; O2; FMN-N5-peroxide; FMN-N5-oxide

Products:
* 2'-hydroxybiphenyl-2-sulfinate; H2O; FMN; NAD+; H+; FMN-N5-peroxide; FMN-N5-oxide

Comment:
* This bacterial enzyme catalyses a step in the desulfurization pathway of dibenzothiophenes. The enzyme forms a two-component system with a dedicated NADH-dependent FMN reductase (EC 1.5.1.42) encoded by the dszD gene, which also interacts with EC 1.14.14.21, dibenzothiophene monooxygenase. The flavin-N5-oxide that is formed by the enzyme reacts spontaneously with NADH to give oxidized flavin, releasing a water molecule.

Orthologs:
* dibenzothiophene sulfone monooxygenase (dszA, K22220)

History:
* EC 1.14.14.22 created 2016, modified 2019

References:
* Gray KA et al. Molecular mechanisms of biocatalytic desulfurization of fossil fuels. Nat Biotechnol 14:1705-9 (1996) PMID:9634856
* Ohshiro T et al. Purification and characterization of dibenzothiophene (DBT) sulfone monooxygenase, an enzyme involved in DBT desulfurization, from Rhodococcus erythropolis D-1. J Biosci Bioeng 88:610-6 (1999) PMID:16232672
* Konishi J et al. Purification and characterization of dibenzothiophene sulfone monooxygenase and FMN-dependent NADH oxidoreductase from the thermophilic bacterium Paenibacillus sp. strain A11-2. J Biosci Bioeng 90:607-13 (2000) PMID:16232919
* Ohshiro T et al. Dibenzothiophene desulfurizing enzymes from moderately thermophilic bacterium Bacillus subtilis WU-S2B: purification, characterization and overexpression. J Biosci Bioeng 100:266-73 (2005) PMID:16243275
* Adak S and Begley TP. Dibenzothiophene Catabolism Proceeds via a Flavin-N5-oxide Intermediate. J Am Chem Soc 138:6424-6 (2016) PMID:27120486
* Adak S and Begley TP. Flavin-N5-oxide: A new, catalytic motif in flavoenzymology. Arch Biochem Biophys 632:4-10 (2017) PMID:28784589
* Matthews A et al. Aminoperoxide adducts expand the catalytic repertoire of flavin monooxygenases. Nat Chem Biol 16:556-563 (2020) PMID:32066967
